One subsystem of Curated model of A. baumannii ATCC 19606 (BioModels MODEL2406250008), a genome-scale metabolic model of Acinetobacter baumannii ATCC 19606 = CIP 70.34 = JCM 6841: 3 reactions.

1. dTTP:alpha-D-glucose-1-phosphate thymidylyltransferase, EC 2.7.7.24
   D-Glucose 1-phosphate + dTTP => dTDP-glucose + Diphosphate  (cytoplasm)

2. dTDP-4-dehydro-6-deoxy-alpha-D-glucose 3,5-epimerase, EC 5.1.3.13
   dTDP-4-oxo-6-deoxy-D-glucose => dTDP-4-dehydro-beta-L-rhamnose  (cytoplasm)

3. dTDP-beta-L-rhamnose:NADP+ 4-oxidoreductase, EC 1.1.1.133
   dTDP-4-dehydro-beta-L-rhamnose + NADPH + H+ => dTDP-L-rhamnose + NADP+  (cytoplasm)

Subsystem: Streptomycin biosynthesis; rn00523 Polyketide sugar unit biosynthesis; rn01100 Metabolic pathways; rn01110 Biosynthesis of secondary metabolites